fructose-6-phosphate
Danio rerio, Comparative Toxicogenomics Database, MeSH C027618

Effects on cell and tissue processes:
- [[Cadmium co-treated with [Polyvinyl Chloride results in increased abundance of Microplastics]] affects metabolic process] which results in decreased abundance of fructose-6-phosphate, in Intestines (PMID 39288879)
- [[Polypropylenes results in increased abundance of Microplastics] which affects metabolic process] which results in decreased abundance of fructose-6-phosphate, in Intestines (PMID 39288879)
